Caption: Proposed model for PECAM-1/PI3K-mediated activation of the integrins FAK, p38, COX-2, and PGI2 in ECs exposed to FSS. Based on our findings we propose that the shear-induced upregulation of COX-2 and release of PGI2 is mediated by a PECAM-1-mediated/PI3K integrin activation complex. FSS activation of PECAM-1 results in the phosphorylation of PI3K, which subsequently activates integrins. Upon integrin activation FAK is phosphorylated, leading to the downstream phosphorylation of MAPK p38. Phosphorylation of the MAPK signaling pathway leads to the transcription of COX-2 mRNA and posttranscriptional synthesis of COX-2 protein and PGI2 release in ECs exposed to FSS.
Paper: Fluid shear stress induces upregulation of COX-2 and PGI2 release in endothelial cells via a pathway involving PECAM-1, PI3K, FAK, and p38. Sparkle Russell-Puleri, et al. Am J Physiol Heart Circ Physiol. 2017 Mar 1;312(3):H485-H500. PMC5402016, F14
Pathway figure: Proposed model for PECAM-1/PI3K-mediated activation of the integrins FAK, p38, COX-2, and PGI2 in ECs exposed to FSS
